RHEA:55444: beta-amyrin 16beta-monooxygenase

Enzyme classification: EC 1.14.14.63, beta-amyrin 16beta-monooxygenase
Equation: oleanolate + reduced [NADPH--hemoprotein reductase] + O2 = cochalate + oxidized [NADPH--hemoprotein reductase] + H2O + H(+)
Left side:
- oleanolate: CHEBI:82828; formula C30H47O3, charge -1; SMILES CC1(C)CC[C@]2(C(=O)[O-])CC[C@]3(C)C(=CC[C@@H]4[C@@]5(C)CC[C@H](O)C(C)(C)[C@@H]5CC[C@]43C)[C@@H]2C1
- reduced [NADPH--hemoprotein reductase]: GENERIC:11964; reactive part FMNH2 (CHEBI:57618)
- O2 [dioxygen]: CHEBI:15379; formula O2, charge 0; SMILES O=O
Right side:
- cochalate: CHEBI:138946; formula C30H47O4, charge -1; SMILES CC1(C)CC[C@]2(C(=O)[O-])[C@@H](O)C[C@]3(C)C(=CC[C@@H]4[C@@]5(C)CC[C@H](O)C(C)(C)[C@@H]5CC[C@]43C)[C@@H]2C1
- oxidized [NADPH--hemoprotein reductase]: GENERIC:11965; reactive part FMN (CHEBI:58210)
- H2O [water]: CHEBI:15377; formula H2O, charge 0; SMILES O
- H(+) [hydron]: CHEBI:15378; formula H, charge 1; SMILES [H+]
Reaction SMILES (left to right): [H][C@]12CC=C3[C@]4([H])CC(C)(C)CC[C@]4(C(=O)[O-])CC[C@@]3(C)[C@]1(C)CC[C@@]1([H])C(C)(C)[C@@H](O)CC[C@]21C.CC1=C(C)C=C2C(=C1)NC1=C(NC(=O)NC1=O)N2C[C@H](O)[C@H](O)[C@H](O)COP(=O)([O-])[O-].O=O>>[H][C@]12CC=C3[C@]4([H])CC(C)(C)CC[C@]4(C(=O)[O-])[C@@H](O)C[C@@]3(C)[C@]1(C)CC[C@@]1([H])C(C)(C)[C@@H](O)CC[C@]21C.CC1=C(C)C=C2C(=C1)/N=C1/C(=O)[N-]C(=O)N=C1N2C[C@H](O)[C@H](O)[C@H](O)COP(=O)([O-])[O-].[H]O[H].[H+]
Status: approved, chemically balanced.
Gene Ontology function: GO:0102601 beta-amyrin 16beta-monooxygenase activity
Cross-references: MetaCyc RXN-18883

Enzymes curated in Swiss-Prot (1 proteins, 1 organisms):
- Platycodon grandiflorus (Balloon flower) (Campanula grandiflora): CYP716A141, Beta-amyrin 16-beta-monooxygenase (A0A1I9Q5Z0; physiological direction left-to-right; experimental; PMID:28371833)

Literature: PMID:28371833
